N(6),N(6)-dimethyl-L-lysyl(4)-[histone H3] + 2-oxoglutarate + O2 = N(6)-methyl-L-lysyl(4)-[histone H3] + formaldehyde + succinate + CO2
Rhea reaction RHEA:60216

Left side:
- N(6),N(6)-dimethyl-L-lysyl(4)-[histone H3]: GENERIC:15540; reactive part N(6),N(6)-dimethyl-L-lysine residue (CHEBI:61976, position 4)
- 2-oxoglutarate [2-oxoglutarate(2−)]: CHEBI:16810; formula C5H4O5, charge -2; SMILES O=C([O-])CCC(=O)C(=O)[O-]
- O2 [dioxygen]: CHEBI:15379; formula O2, charge 0; SMILES O=O
Right side:
- N(6)-methyl-L-lysyl(4)-[histone H3]: GENERIC:15543; reactive part N(6)-methyl-L-lysine residue (CHEBI:61929, position 4)
- formaldehyde: CHEBI:16842; formula CH2O, charge 0; SMILES C=O
- succinate [succinate(2−)]: CHEBI:30031; formula C4H4O4, charge -2; SMILES O=C([O-])CCC(=O)[O-]
- CO2 [carbon dioxide]: CHEBI:16526; formula CO2, charge 0; SMILES O=C=O
Reaction SMILES (left to right): *N[C@@H](CCCC[NH+](C)C)C(*)=O.O=C([O-])CCC(=O)C(=O)[O-].O=O>>*N[C@@H](CCCC[NH2+]C)C(*)=O.[H]C([H])=O.O=C([O-])CCC(=O)[O-].O=C=O
Status: approved, chemically balanced.
Cross-references: MetaCyc RXN-20628
Comment: RHEA:60216 part of RHEA:60208.
Specific form of: N(6),N(6)-dimethyl-L-lysyl-[protein] + 2-oxoglutarate + O2 = N(6)-methyl-L-lysyl-[protein] + formaldehyde + succinate + CO2 (RHEA:61948)

Enzymes curated in Swiss-Prot (4 proteins, 1 organisms):
- Arabidopsis thaliana (Mouse-ear cress): JMJ16, Putative lysine-specific demethylase JMJ16 (C0SUT9; physiological direction left-to-right; experimental; PMID:30712008, PMID:32572214); JMJ17, Lysine-specific demethylase JMJ17 (F4I240; physiological direction left-to-right; experimental; PMID:31038749); JMJ18, Lysine-specific demethylase JMJ18 (F4I6G4; physiological direction left-to-right; experimental; PMID:22536163); JMJ14, Lysine-specific demethylase JMJ14 (Q8GUI6; physiological direction left-to-right; experimental; PMID:19946624, PMID:20177424, PMID:20202164, PMID:29233856)

Literature: PMID:17310255, PMID:17320163, PMID:17320160, PMID:17320161
